# selenoprotein N
KEGG ortholog K19874
Symbol: SEPN1

Diseases:
- Congenital fiber type disproportion (H00701)
- Multi-minicore disease (H01310)
- Congenital myopathy (H01810)

Functional classification:
- KEGG Orthology (KO) > Brite Hierarchies > Protein families: genetic information processing > Membrane trafficking
- Membrane trafficking > Endoplasmic reticulum (ER) - Golgi transport > Others > Others

Genes in model organisms:
- Homo sapiens (human): SELENON
- Mus musculus (house mouse): Selenon
- Rattus norvegicus (rat): Selenon
- Danio rerio (zebrafish): selenon

References:
- Petit N et al. Selenoprotein N: an endoplasmic reticulum glycoprotein with an early developmental expression pattern. Hum Mol Genet 12:1045-53 (2003) PMID:12700173
- Jurynec MJ et al. Selenoprotein N is required for ryanodine receptor calcium release channel activity in human and zebrafish muscle. Proc Natl Acad Sci U S A 105:12485-90 (2008) PMID:18713863
